OTULIN (family with sequence similarity 105, member B)
Signalling relations curated in SPIKE. Organism: Homo sapiens.

Interacts with: DVL2 (Y2H) [PMID 17145710]